Type: protein
Organism: Homo sapiens

Targets:
[this protein] up-regulates Excitatory_synaptic_transmission (phenotype) (indirect). PMID 24564659
[this protein] up-regulates the activity of GNA15 by binding. PMID 37742189
[this protein] up-regulates the activity of GNAO1 by binding. PMID 37742189
[this protein] up-regulates the activity of GNAQ by binding. PMID 37742189
[this protein] up-regulates the activity of GNAS by binding. PMID 20055706
[this protein] up-regulates the quantity of calcium(2+) (small molecule) by relocalization. PMID 29953871

Regulator: GRM1
Identifier: Q13255
Protein name: Metabotropic glutamate receptor 1